red dye CMXRos
Homo sapiens, Comparative Toxicogenomics Database, MeSH C107472

Effects on cell and tissue processes:
- [Cisplatin results in decreased mitochondrion organization] which results in decreased abundance of red dye CMXRos, in Colon, Cell Line, Tumor, Mitochondria (PMID 39053794)
- ferrostatin-1 inhibits the reaction [[[Ropivacaine co-treated with Cisplatin] results in decreased mitochondrion organization] which results in decreased abundance of red dye CMXRos], in Colon, Cell Line, Tumor, Mitochondria (PMID 39053794)
- ferrostatin-1 inhibits the reaction [[[Ropivacaine results in increased susceptibility to Cisplatin] which results in decreased mitochondrion organization] which results in decreased abundance of red dye CMXRos], in Colon, Cell Line, Tumor, Mitochondria (PMID 39053794)
- liproxstatin-1 inhibits the reaction [[[Ropivacaine co-treated with Cisplatin] results in decreased mitochondrion organization] which results in decreased abundance of red dye CMXRos], in Colon, Cell Line, Tumor, Mitochondria (PMID 39053794)
- liproxstatin-1 inhibits the reaction [[[Ropivacaine results in increased susceptibility to Cisplatin] which results in decreased mitochondrion organization] which results in decreased abundance of red dye CMXRos], in Colon, Cell Line, Tumor, Mitochondria (PMID 39053794)
- [[Ropivacaine co-treated with Cisplatin] results in decreased mitochondrion organization] which results in decreased abundance of red dye CMXRos, in Colon, Cell Line, Tumor, Mitochondria (PMID 39053794)
- [[Ropivacaine results in increased susceptibility to Cisplatin] which results in decreased mitochondrion organization] which results in decreased abundance of red dye CMXRos, in Colon, Cell Line, Tumor, Mitochondria (PMID 39053794)
